Left side:
- 5-dehydro-4-deoxy-D-glucarate [5-dehydro-4-deoxy-D-glucarate(2−)]: CHEBI:42819; formula C6H6O7, charge -2; SMILES O=C([O-])C(=O)C[C@H](O)[C@@H](O)C(=O)[O-]
Right side:
- 2-hydroxy-3-oxopropanoate: CHEBI:57978; formula C3H3O4, charge -1; SMILES O=CC(O)C(=O)[O-]
- pyruvate: CHEBI:15361; formula C3H3O3, charge -1; SMILES CC(=O)C(=O)[O-]
Reaction SMILES (left to right): O=C([O-])C(=O)C[C@H](O)[C@@H](O)C(=O)[O-]>>[H]C(=O)C(O)C(=O)[O-].CC(=O)C(=O)[O-]
Status: approved, chemically balanced.

Enzymes curated in Swiss-Prot (42 proteins, 42 organisms):
- Escherichia coli (strain K12): garL, 5-keto-4-deoxy-D-glucarate aldolase (P23522; experimental; PMID:9772162)
- Citrobacter koseri (strain ATCC BAA-895 / CDC 4225-83 / SGSC4696): garL, 5-keto-4-deoxy-D-glucarate aldolase (A8AQ14; by sequence model)
- Enterobacter sp. (strain 638): garL, 5-keto-4-deoxy-D-glucarate aldolase (A4WEU6; by sequence model)
- Escherichia coli (strain 55989 / EAEC): garL, 5-keto-4-deoxy-D-glucarate aldolase (B7LH62; by sequence model)
- Escherichia coli (strain ATCC 8739 / DSM 1576 / NBRC 3972 / NCIMB 8545 / WDCM 00012 / Crooks): garL, 5-keto-4-deoxy-D-glucarate aldolase (B1IRJ2; by sequence model)
- Escherichia coli (strain K12 / DH10B): garL, 5-keto-4-deoxy-D-glucarate aldolase (B1XGT9; by sequence model)
- Escherichia coli (strain K12 / MC4100 / BW2952): garL, 5-keto-4-deoxy-D-glucarate aldolase (C4ZR38; by sequence model)
- Escherichia coli (strain SE11): garL, 5-keto-4-deoxy-D-glucarate aldolase (B6I1J9; by sequence model)
- Escherichia coli (strain SMS-3-5 / SECEC): garL, 5-keto-4-deoxy-D-glucarate aldolase (B1LFM7; by sequence model)
- Escherichia coli (strain UTI89 / UPEC): garL, 5-keto-4-deoxy-D-glucarate aldolase (Q1R6L1; by sequence model)
- Escherichia coli O127:H6 (strain E2348/69 / EPEC): garL, 5-keto-4-deoxy-D-glucarate aldolase (B7UJ26; by sequence model)
- Escherichia coli O139:H28 (strain E24377A / ETEC): garL, 5-keto-4-deoxy-D-glucarate aldolase (A7ZS18; by sequence model)
- Escherichia coli O157:H7: garL, 5-keto-4-deoxy-D-glucarate aldolase (Q8XAE3; by sequence model)
- Escherichia coli O157:H7 (strain EC4115 / EHEC): garL, 5-keto-4-deoxy-D-glucarate aldolase (B5YS14; by sequence model)
- Escherichia coli O17:K52:H18 (strain UMN026 / ExPEC): garL, 5-keto-4-deoxy-D-glucarate aldolase (B7NDB2; by sequence model)
- Escherichia coli O1:K1 / APEC: garL, 5-keto-4-deoxy-D-glucarate aldolase (A1AG35; by sequence model)
- Escherichia coli O45:K1 (strain S88 / ExPEC): garL, 5-keto-4-deoxy-D-glucarate aldolase (B7MB51; by sequence model)
- Escherichia coli O6:H1 (strain CFT073 / ATCC 700928 / UPEC): garL, 5-keto-4-deoxy-D-glucarate aldolase (Q8FDB8; by sequence model)
- Escherichia coli O6:K15:H31 (strain 536 / UPEC): garL, 5-keto-4-deoxy-D-glucarate aldolase (Q0TCY1; by sequence model)
- Escherichia coli O7:K1 (strain IAI39 / ExPEC): garL, 5-keto-4-deoxy-D-glucarate aldolase (B7NJZ1; by sequence model)
- Escherichia coli O8 (strain IAI1): garL, 5-keto-4-deoxy-D-glucarate aldolase (B7M032; by sequence model)
- Escherichia coli O9:H4 (strain HS): garL, 5-keto-4-deoxy-D-glucarate aldolase (A8A4T9; by sequence model)
- Escherichia fergusonii (strain ATCC 35469 / DSM 13698 / CCUG 18766 / IAM 14443 / JCM 21226 / LMG 7866 / NBRC 102419 / NCTC 12128 / CDC 0568-73): garL, 5-keto-4-deoxy-D-glucarate aldolase (B7LMV6; by sequence model)
- Klebsiella pneumoniae subsp. pneumoniae (strain ATCC 700721 / MGH 78578): garL, 5-keto-4-deoxy-D-glucarate aldolase (A6TEE9; by sequence model)
- Salmonella agona (strain SL483): garL, 5-keto-4-deoxy-D-glucarate aldolase (B5F6Q5; by sequence model)
- Salmonella arizonae (strain ATCC BAA-731 / CDC346-86 / RSK2980): garL, 5-keto-4-deoxy-D-glucarate aldolase (A9MPQ4; by sequence model)
- Salmonella choleraesuis (strain SC-B67): garL, 5-keto-4-deoxy-D-glucarate aldolase (Q57JL0; by sequence model)
- Salmonella dublin (strain CT_02021853): garL, 5-keto-4-deoxy-D-glucarate aldolase (B5FHY2; by sequence model)
- Salmonella enteritidis PT4 (strain P125109): garL, 5-keto-4-deoxy-D-glucarate aldolase (B5QZS6; by sequence model)
- Salmonella gallinarum (strain 287/91 / NCTC 13346): garL, 5-keto-4-deoxy-D-glucarate aldolase (B5REK4; by sequence model)
- Salmonella heidelberg (strain SL476): garL, 5-keto-4-deoxy-D-glucarate aldolase (B4TIX5; by sequence model)
- Salmonella newport (strain SL254): garL, 5-keto-4-deoxy-D-glucarate aldolase (B4T6B6; by sequence model)
- Salmonella paratyphi A (strain ATCC 9150 / SARB42): garL, 5-keto-4-deoxy-D-glucarate aldolase (Q5PCB8; by sequence model)
- Salmonella paratyphi B (strain ATCC BAA-1250 / SPB7): garL, 5-keto-4-deoxy-D-glucarate aldolase (A9N6Z0; by sequence model)
- Salmonella paratyphi C (strain RKS4594): garL, 5-keto-4-deoxy-D-glucarate aldolase (C0PZ22; by sequence model)
- Salmonella schwarzengrund (strain CVM19633): garL, 5-keto-4-deoxy-D-glucarate aldolase (B4TVY2; by sequence model)
- Salmonella typhi: garL, 5-keto-4-deoxy-D-glucarate aldolase (Q8XGF9; by sequence model)
- Salmonella typhimurium (strain LT2 / SGSC1412 / ATCC 700720): garL, 5-keto-4-deoxy-D-glucarate aldolase (Q7CPQ8; by sequence model)
- Shigella boydii serotype 18 (strain CDC 3083-94 / BS512): garL, 5-keto-4-deoxy-D-glucarate aldolase (B2U092; by sequence model)
- Shigella boydii serotype 4 (strain Sb227): garL, 5-keto-4-deoxy-D-glucarate aldolase (Q31WQ5; by sequence model)
- Shigella dysenteriae serotype 1 (strain Sd197): garL, 5-keto-4-deoxy-D-glucarate aldolase (Q32BJ0; by sequence model)
- Shigella sonnei (strain Ss046): garL, 5-keto-4-deoxy-D-glucarate aldolase (Q3YXA5; by sequence model)

Literature: PMID:9772162, PMID:10393309

These participants make up RHEA:27726: 5-dehydro-4-deoxy-D-glucarate = 2-hydroxy-3-oxopropanoate + pyruvate
Cross-references: EcoCyc KDGALDOL-RXN; MetaCyc KDGALDOL-RXN; KEGG R02754
